L-isoleucine biosynthesis in Prochlorococcus marinus (strain MIT 9303)

Class: Amino-acid biosynthesis

Sub-pathway: L-isoleucine from 2-oxobutanoate
Step 2 of 4: Ketol-acid reductoisomerase (NADP(+)), gene ilvC (P9303_20051), UniProt A2CB87, EC 1.1.1.86
  (2R)-2,3-dihydroxy-3-methylbutanoate + NADP(+) = (2S)-2-acetolactate + NADPH + H(+) [RHEA:22068]
  (2R,3R)-2,3-dihydroxy-3-methylpentanoate + NADP(+) = (S)-2-ethyl-2-hydroxy-3-oxobutanoate + NADPH + H(+) [RHEA:13493]
  Cofactors: Mg(2+)
  Evidence for the pathway: by sequence model
Step 3 of 4: Dihydroxy-acid dehydratase, gene ilvD (P9303_16921), UniProt A2CAC6, EC 4.2.1.9
  (2R)-2,3-dihydroxy-3-methylbutanoate => 3-methyl-2-oxobutanoate + H2O [RHEA:24809]
  (2R,3R)-2,3-dihydroxy-3-methylpentanoate => (S)-3-methyl-2-oxopentanoate + H2O [RHEA:27694]
  Cofactors: [2Fe-2S] cluster, Mg(2+)
  Function: Functions in the biosynthesis of branched-chain amino acids. Catalyzes the dehydration of (2R,3R)-2,3-dihydroxy-3-methylpentanoate (2,3-dihydroxy-3-methylvalerate) into 2-oxo-3-methylpentanoate (2-oxo-3-methylvalerate) and of (2R)-2,3-dihydroxy-3-methylbutanoate (2,3-dihydroxyisovalerate) into 2-oxo-3-methylbutanoate (2-oxoisovalerate), the penultimate precursor to L-isoleucine and L-valine, respectively.
  Evidence for the pathway: by sequence model
